Class: enzyme

Ligands:
1. PKUMDL_MH_1001 (allosteric modulator, positive; pKd 5.4; human; PMID 26290290)
2. ML351 (inhibitor, inhibition; pIC50 6.7; human; PMID 24672829)
3. PD-146176 (inhibitor, inhibition; pKi 6.7; human; PMID 9105693)
4. compound 34 [PMID: 20866075] (inhibitor, inhibition, selective; pKi 8.0; human; PMID 20866075)
5. vatiquinone (inhibitor, inhibition; pIC50 6.2; human)

Target: 15-LOX-1
Family: Lipoxygenases
Genes: human ALOX15; mouse Alox15; rat Alox15